TFRC
Organism: Homo sapiens
Protein name: Transferrin receptor protein 1

Receptors in cell-cell communication lists:
- TF (Serotransferrin): listed by HPMR (via LIANA); most lists have ligand and receptor the other way round